Caption: A scheme showing the mechanism by which aldosterone and AngII regulate ROMK and BK channels in the CCD during low Na intake. The circle with x indicates the inhibition of a particular signaling pathway
Paper: Regulation of potassium (K) handling in the renal collecting duct. Wen-Hui Wang, et al. Pflugers Arch. ;458(1):157-168. PMC2730119, F4
Pathway figure: A scheme showing the mechanism by which aldosterone and AngII regulate ROMK and BK channels in the CCD during low Na intake
